Regulated entity: SCNN1G
Type: protein
Organism: Homo sapiens
Identifier: P51170
Protein name: Epithelial sodium channel subunit gamma

Curated causal relations that act on it:
- ERK1/2 (protein family: MAPK3, MAPK1) destabilizes SCNN1G by phosphorylation.
  Evidence (PMID 11805112; in vitro; inferred from 70% family members): Using a number of different approaches it was demonstrated that the protein kinase acting on betaThr-613 and gammaThr-623 is the extracellular regulated kinase (ERK). It is suggested that an ERK-mediated phosphorylation of betaThr-613 and gammaThr-623 down-regulates the channel by facilitating its interaction with Nedd4.
- Gbeta (protein family: GNB5, GNB3, GNB1, GNB2, GNB4) destabilizes SCNN1G by phosphorylation.
  Evidence (PMID 11805112; in vitro; inferred from 70% family members): Using a number of different approaches it was demonstrated that the protein kinase acting on betaThr-613 and gammaThr-623 is the extracellular regulated kinase (ERK). It is suggested that an ERK-mediated phosphorylation of betaThr-613 and gammaThr-623 down-regulates the channel by facilitating its interaction with Nedd4.
- MAPK1 (Mitogen-activated protein kinase 1) destabilizes SCNN1G by phosphorylation at Thr622 (LGTQVPGtPPPKYNT).
  Evidence (PMID 11805112; in vitro): Using a number of different approaches it was demonstrated that the protein kinase acting on betaThr-613 and gammaThr-623 is the extracellular regulated kinase (ERK). It is suggested that an ERK-mediated phosphorylation of betaThr-613 and gammaThr-623 down-regulates the channel by facilitating its interaction with Nedd4.
- MAPK3 (Mitogen-activated protein kinase 3) destabilizes SCNN1G by phosphorylation at Thr622 (LGTQVPGtPPPKYNT).
  Evidence (PMID 11805112; in vitro): Using a number of different approaches it was demonstrated that the protein kinase acting on betaThr-613 and gammaThr-623 is the extracellular regulated kinase (ERK). It is suggested that an ERK-mediated phosphorylation of betaThr-613 and gammaThr-623 down-regulates the channel by facilitating its interaction with Nedd4.